LGI1
Organism: Homo sapiens
Protein name: Leucine-rich glioma-inactivated protein 1

Receptors in cell-cell communication lists:
ADAM23 (Disintegrin and metalloproteinase domain-containing protein 23): listed by ConnectomeDB2025, LIANA consensus, NicheNet v2, connectomeDB2020; secreted ligand; inferred from the human pair; PMID 18974846
ADAM22 (Disintegrin and metalloproteinase domain-containing protein 22): listed by ConnectomeDB2025, LIANA consensus, connectomeDB2020; secreted ligand; inferred from the human pair; PMID 18974846
RTN4R (Reticulon-4 receptor): listed by LIANA consensus, NicheNet v2, connectomeDB2020; secreted ligand; PMID 20463223
ADAM11 (Disintegrin and metalloproteinase domain-containing protein 11): listed by ConnectomeDB2025, connectomeDB2020; secreted ligand; inferred from the human pair; PMID 18974846